Other reactions (pathway) (part 1 of 11)

ModelSEED model template for archaea, version 6. Each reaction is followed by the functional roles that bring it into a model.

O2 + 2 2-Nitropropane => 2 H+ + 2 Nitrite + 2 Acetone (rxn00019; gapfilling)
Benzoin <=> 2 Benzaldehyde (rxn00021; conditional)
2 Propanal <=> Propioin (rxn00030; conditional)
2 Melitose <=> Sucrose + 1F-alpha-D-Galactosylraffinose (rxn00031; conditional)
O2 + 2 Choline => 2 H2O + 2 Betaine aldehyde (rxn00032; gapfilling)
O2 + 1,2-Bis(4-hydroxy-3-methoxyphenyl)ethylene => 2 Vanillin (rxn00034; conditional)
H2O + Digallate <=> H+ + 2 Gallate (rxn00040; conditional)
H2O + Lecanoric acid <=> H+ + 2 Orsellinate (rxn00041; conditional)
O2 + 2 Inosine => 2 H2O + 2 5'-Oxoinosine (rxn00042; conditional)
2 Bilirubin-glucuronoside <=> Bilirubin + Bilirubin-bisglucuronoside (rxn00045; conditional)
2 1-O-Sinapoyl-beta-D-glucose <=> D-Glucose + 1,2-Bis-O-sinapoyl-beta-D-glucoside (rxn00046; conditional)
4-(4-Deoxy-beta-D-gluc-4-enuronosyl)-D-galacturonate <=> 2 5-Dehydro-4-deoxy-D-glucuronate (rxn00047; gapfilling)
O2 + 2 H+ + 2 4-Imidazolone-5-propanoate => 2 Hydantoin-propionate (rxn00050; gapfilling)
O2 + 2 Prostaglandin H2 => 2 PGG2 (rxn00053; gapfilling)
3 S-Adenosyl-L-methionine <=> 4 H+ + 3 5-Methylthioadenosine + Nicotianamine (rxn00055; conditional)
2 H2O + ATP => 2 Phosphate + AMP + 3 H+ (rxn00061; conditional)
H2O + ATP + H+ => NH3 + ITP (rxn00064; spontaneous)
NAD + 2 CoA + H+ <=> NADH + CoA-disulfide (rxn00067; conditional)
NAD + 2 GSH <=> NADH + H+ + Oxidized glutathione (rxn00070; conditional)
ATP + NADH => NADPH + ADP + H+ (rxn00078; conditional)
NADPH + H2O2 + H+ <=> 2 H2O + NADP (rxn00084; conditional)
H2O + ADP + H+ <=> NH3 + IDP (rxn00093; conditional)
ATP + (6S)-6-beta-Hydroxy-1,4,5,6-tetrahydronicotinamide-adenine dinucleotide => NADH + ADP + Phosphate + H+ (rxn00099; conditional)
ATP + PPi + H+ <=> ADP + Triphosphate (rxn00104; gapfilling)
  requires: Polyphosphate kinase (EC 2.7.4.1)
AMP + UTP + H+ => ADP + UDP (rxn00118; conditional)
S-Adenosyl-L-methionine <=> 5-Methylthioadenosine + 2-Aminobutan-4-olide (rxn00129; conditional)
H2O + P1,P2-Bis(5'-adenosyl) triphosphate <=> ADP + AMP + H+ (rxn00135; gapfilling)
H2O + S-Adenosyl-homocysteine + H+ <=> NH3 + S-Inosyl-L-homocysteine (rxn00142; conditional)
H2O + H+ + 2,3-Diaminopropionate <=> 2 NH3 + Pyruvate (rxn00144; conditional)
H2O + H+ + O-Carbamoyl-L-serine => CO2 + 2 NH3 + Pyruvate (rxn00158; conditional)
H2O + Acetylpyruvate <=> Pyruvate + Acetate + H+ (rxn00233; conditional)
H2O + GDP-glucose <=> D-Glucose + GDP (rxn00243; conditional)
erythro-3-Hydroxy-L-aspartate <=> NH3 + Oxaloacetate (rxn00253; conditional)
O2 + L-Malate => H2O2 + Oxaloacetate (rxn00264; conditional)
  requires: Malate:quinone oxidoreductase (EC 1.1.5.4)
H2O + NAD + Glycine <=> NADH + NH3 + Glyoxalate + H+ (rxn00268; conditional)
H2O + NAD + N-(Carboxymethyl)-D-alanine <=> NADH + Pyruvate + Glycine + H+ (rxn00271; conditional)
H2O + NAD + Alanopine <=> NADH + Pyruvate + L-Alanine + H+ (rxn00280; conditional)
erythro-3-Hydroxy-L-aspartate <=> Glycine + Glyoxalate (rxn00335; conditional)
H2O + S-Succinylglutathione <=> Succinate + GSH + H+ (rxn00352; conditional)
H2O + L-Serine O-sulfate <=> NH3 + Pyruvate + Sulfate + H+ (rxn00382; conditional)
H2O + D-Glucose 6-sulfate <=> D-Glucose + Sulfate + H+ (rxn00384; conditional)
CTP => PPi + H+ + 3',5'-Cyclic CMP (rxn00413; conditional)
H2O + O2 + N6-Methyl-L-lysine => H2O2 + L-Lysine + Formaldehyde (rxn00434; conditional)
H2O + 2 H+ + Citrulline => CO2 + NH3 + Ornithine (rxn00465; conditional)
H2O + NADP + N5-(L-1-Carboxyethyl)-L-ornithine <=> NADPH + Pyruvate + Ornithine + H+ (rxn00466; conditional)
H2O + L-Tryptophanamide <=> NH3 + L-Tryptophan (rxn00481; conditional)
NADPH + O2 + 3-Oxopropionyl-CoA => H2O + NADP + H+ + Malonyl-CoA (rxn00535; gapfilling)
H2O + D-Fructose 2,6-bisphosphate => Phosphate + 2 H+ + D-fructose-6-phosphate (rxn00550; conditional)
H2O + Glycocyamine <=> Glycine + Urea (rxn00561; conditional)
H2O + N-Amidino-L-aspartate <=> L-Aspartate + Urea (rxn00563; conditional)
NADP + trans-1,2-Dihydrobenzene-1,2-diol <=> NADPH + H+ + Catechol (rxn00585; conditional)
S + Sulfite <=> H2S2O3 (rxn00625; gapfilling)
H2O + NAD + beta-Alanopine <=> NADH + Pyruvate + H+ + beta-Alanine (rxn00655; conditional)
H2O + 3-Guanidinopropanoate <=> Urea + beta-Alanine (rxn00662; conditional)
CoA + 2 H+ + beta-Alanine <=> H2O + beta-Alanyl-CoA (rxn00663; gapfilling)
Phosphate + Laminariaceae <=> D-Glucose + Glucose-1-phosphate (rxn00699; conditional)
H+ + Uracil 5-carboxylate => CO2 + Uracil (rxn00716; conditional)
ATP + Anthranilate => PPi + H+ + N-Adenylylanthranilate (rxn00721; conditional)
Erythrulose 1-phosphate <=> Formaldehyde + H+ + Glycerone-phosphate (rxn00746; conditional)
H2O + Glycerol 2-phosphate => Phosphate + H+ + Glycerol (rxn00766; conditional)
H2O + Biotin amide <=> NH3 + BIOT (rxn00794; conditional)
H2O + Oxaloacetate 4-methyl ester <=> Oxaloacetate + H+ + Methanol (rxn00845; conditional)
H2O + Methyl sulfate <=> Sulfate + H+ + Methanol (rxn00846; conditional)
H2O + 2 NAD + L-Histidinol <=> 2 NADH + 3 H+ + L-Histidine (rxn00859; conditional)
H2O + sn-glycero-3-Phospho-1-inositol <=> H+ + Glycerol-3-phosphate + L-Inositol (rxn00889; conditional)
H2O + NADP + L-Valine <=> NADPH + NH3 + H+ + 3-Methyl-2-oxobutanoate (rxn00901; conditional)
Acetate + H+ + Phenol <=> H2O + PACT (rxn00924; conditional)
H2O + N4-(Acetyl-beta-D-glucosaminyl)asparagine <=> N-Acetyl-D-glucosamine + L-Asparagine (rxn00936; conditional)
H2O + S-Ribosylhomocysteine <=> D-Ribose + Homocysteine (rxn00955; gapfilling)
Carboxymethyloxysuccinate <=> Fumarate + Glycolate (rxn00981; conditional)
ATP + Agmatine => ADP + 2 H+ + N4-Phosphoagmatine (rxn01030; conditional)
Urea + Agmatine <=> H2O + 1,4-Diguanidinobutane (rxn01031; conditional)
H2O + Benzoylagmatine <=> Agmatine + Benzoate (rxn01038; conditional)
H+ + L-Valine => CO2 + Isobutylamine (rxn01046; conditional)
ATP + CELB => ADP + H+ + cellobiose 6-phoshate (rxn01049; conditional)
O2 + CELB => H2O2 + Cellobiose-1,5-lactone (rxn01050; conditional)
CELB <=> D-Glucosyl-D-mannose (rxn01052; conditional)
H2O + (S)-2-O-Sulfolactate <=> Sulfate + H+ + L-Lactate (rxn01055; gapfilling)
H2O + Cholesteryl-beta-D-glucoside <=> D-Glucose + Cholesterol (rxn01065; conditional)
H2O + D-Glucurono-6,2-lactone <=> H+ + Glucuronate (rxn01082; conditional)
H2O + Isoflurophate <=> 2 H+ + F- + Diisopropyl phosphate (rxn01118; conditional)
NADP + 2-keto-3-deoxygluconate <=> NADPH + H+ + (4S,5S)-4,5-Dihydroxy-2,6-dioxohexanoate (rxn01125; conditional)
ADP + Thymidine <=> AMP + 2 H+ + dTMP (rxn01144; conditional)
AMP + Thymidine <=> Adenosine + dTMP (rxn01147; conditional)
KDO <=> Pyruvate + D-Arabinose (rxn01151; conditional)
H2O + NADP + N-Methyl-L-alanine <=> NADPH + Pyruvate + H+ + Methanamine (rxn01158; conditional)
H2O + N-Methyl-2-oxoglutaramate <=> 2-Oxoglutarate + Methanamine (rxn01161; conditional)
H2O + Methylguanidine <=> Urea + Methanamine (rxn01162; conditional)
ATP + CoA + Arachidonate => PPi + AMP + Arachidonyl-CoA (rxn01168; conditional)
H2O + D-Glucose 6-sulfate <=> Sulfate + H+ + beta-D-Glucose (rxn01170; gapfilling)
ADP + Phosphate + H+ + 10-Formyltetrahydrofolate <=> H2O + ATP + 5-Formyltetrahydrofolate (rxn01209; gapfilling)
Isopentenyldiphosphate + DMAPP => PPi + H+ + Neryl diphosphate (rxn01214; conditional)
H2O + Lactose-6-phosphate => Phosphate + LACT (rxn01228; gapfilling)
H2O + NAD + Tauropine <=> NADH + Pyruvate + H+ + Taurine (rxn01232; conditional)
NAD + Butyrate <=> NADH + H+ + 2-Butenoate (rxn01237; conditional)
UDP-glucose + H+ + Niacin <=> UDP + N-Glucosylnicotinate (rxn01263; conditional)
Glycine + Niacin <=> H2O + Nicotinurate (rxn01264; gapfilling)
H2O + 2-Phospho-D-glycerate => Phosphate + Glycerate (rxn01282; conditional)
NAD + L-Arabinose <=> NADH + H+ + L-Arabinono-1,5-lactone (rxn01288; gapfilling)
L-threo-3-Phenylserine <=> Glycine + Benzaldehyde (rxn01295; conditional)
H2O + N-Acetyl-O-acetylneuraminate <=> Acetate + H+ + Neu5Ac (rxn01321; conditional)
2 NADP + Tetrahydrobiopterin <=> 2 NADPH + 2 H+ + Biopterin (rxn01323; conditional)
NADP + D-glucitol 6-phosphate <=> NADPH + H+ + D-mannose-6-phosphate (rxn01328; conditional)
CTP + Sedoheptulose7-phosphate => H+ + CDP + Sedoheptulose 1,7-bisphosphate (rxn01346; gapfilling)
UTP + Sedoheptulose7-phosphate => UDP + H+ + Sedoheptulose 1,7-bisphosphate (rxn01347; gapfilling)
Acetyl-CoA + H2S => CoA + Thioacetate (rxn01349; conditional)
NADP + S-Dihydroorotate <=> NADPH + H+ + Orotate (rxn01359; conditional)
H2O + Phosphocreatine => Phosphate + Creatine (rxn01372; conditional)
ATP + Kanamycin A => ADP + Kanamycin 3'-phosphate (rxn01378; conditional)
UDP-glucose + Pyridoxol <=> UDP + 5'-O-beta-D-Glucosylpyridoxine (rxn01399; conditional)
NAD + D-Carnitine <=> NADH + H+ + 3-Dehydrocarnitine (rxn01407; conditional)
H2O + L-Carnitinamide <=> NH3 + Carnitine (rxn01408; conditional)
NADP + Sphingoid <=> NADPH + H+ + 3-Ketosphingosine (rxn01412; gapfilling)
NADH + H+ + 2-Oxoadipate <=> NAD + 2-Hydroxyadipate (rxn01417; conditional)
H+ + Lipoamide + 2-Oxoadipate => CO2 + S-Glutaryldihydrolipoamide (rxn01424; gapfilling)
H+ + D-Galacturonate <=> H2O + D-Galacturonolactone (rxn01458; gapfilling)
Geranyldiphosphate => PPi + H+ + Terpinolene (rxn01472; conditional)
L-Dopa <=> NH3 + Caffeate (rxn01498; gapfilling)
UDP-glucose + Sterol <=> UDP + Sterol 3-beta-D-glucoside (rxn01525; conditional)
Retinal <=> 11-cis-Retinal (rxn01532; conditional)
ATP + Xylitol => ADP + Xylitol 5-phosphate (rxn01540; conditional)
2 H2O + Malonylurea <=> Urea + Malonate (rxn01542; gapfilling)
O2 + H+ + Quercetin => CO + 2-Protocatechoylphloroglucinolcarboxylate (rxn01555; conditional)
H2O + N-D-Ribosylpyrimidine <=> H+ + D-Ribose + Pyrimidine (rxn01563; conditional)
NADPH + O2 + H+ + L-Menthol => H2O + NADP + p-Menthane-3,8-diol (rxn01567; conditional)
UDP-glucose + L-Menthol <=> UDP + (-)-Menthyl O-beta-D-glucoside (rxn01568; conditional)
Quinate + Feruloyl-CoA => CoA + O-Feruloylquinate (rxn01572; conditional)
L-Valine + 3MOP <=> 3-Methyl-2-oxobutanoate + L-Isoleucine (rxn01577; conditional)
NADP + Pregnenolone <=> NADPH + H+ + Progesterone (rxn01587; gapfilling)
ATP + Streptomycin => PPi + H+ + 3''-Adenylylstreptomycin (rxn01594; conditional)
ATP + Streptomycin => ADP + Streptomycin 3''-phosphate (rxn01595; conditional)
(1-Hydroxycyclohexan-1-yl)acetyl-CoA <=> Acetyl-CoA + H+ + Cyclohexanone (rxn01599; conditional)
trans-Aconitate <=> cis-Aconitate (rxn01606; conditional)
NAD + Mevalonic acid <=> NADH + Mevaldate (rxn01608; conditional)
NADP + Mevalonic acid <=> NADPH + Mevaldate (rxn01609; conditional)
UDP-glucose + H+ + (E)-Cinnamate <=> UDP + trans-Cinnamoyl beta-D-glucoside (rxn01614; conditional)
NADP + 1,2-Propanediol <=> NADPH + H+ + L-Lactaldehyde (rxn01617; conditional)
H2O + L-5-Carboxymethylhydantoin <=> H+ + N-Carbamoyl-L-aspartate (rxn01638; conditional)
Phosphate + N-D-Ribosylpyrimidine <=> H+ + Pyrimidine + Ribose 1-phosphate (rxn01650; conditional)
D-threo-Isocitric acid <=> D-erythro-Isocitric acid (rxn01665; conditional)
H2O + Nebularine <=> D-Ribose + Purine (rxn01683; conditional)
Phosphate + Nebularine <=> Purine + Ribose 1-phosphate (rxn01684; conditional)
H2O + H+ + Urethane => CO2 + NH3 + Ethanol (rxn01698; conditional)
CELB + Chinone <=> Quinol + Cellobiose-1,5-lactone (rxn01700; conditional)
Retinol <=> 11-cis-Retinol (rxn01703; conditional)
NADP + Shikimate <=> NADPH + H+ + 5-Dehydroshikimate (rxn01741; gapfilling)
NADPH + O2 + Questin => NADP + Demethylsulochrin (rxn01744; conditional)
H2O + D-Xylono-1,4-lactone <=> H+ + D-Xylonate (rxn01752; conditional)
ATP + Phycite => ADP + D-Erythritol 4-phosphate (rxn01754; conditional)
NADP + Phycite <=> NADPH + H+ + D-Erythrulose (rxn01755; gapfilling)
H2O + Quercitrin <=> H+ + Quercetin + L-Rhamnose (rxn01760; conditional)
3 H+ + 3 Malonyl-CoA + Benzoyl-CoA => 4 CoA + 3 CO2 + 2,4,6-Trihydroxybenzophenone (rxn01770; conditional)
NADPH + O2 + 2 H+ + Benzoyl-CoA => H2O + NADP + 3-Hydroxybenzoyl-CoA (rxn01771; conditional)
NAD + D-Mannonate <=> NADH + H+ + D-Mannuronate (rxn01776; conditional)
NADP + D-Mannonate <=> NADPH + H+ + D-Mannuronate (rxn01777; conditional)
NADP + Hexadecanal <=> NADPH + H+ + 2-trans-Hexadecenal (rxn01782; conditional)
Malonyl-CoA + D-Tryptophan => CoA + H+ + N2-Malonyl-D-tryptophan (rxn01798; conditional)
NADPH + H+ + Testosterone <=> NADP + Androstenediol (rxn01810; gapfilling)
NADPH + O2 + H+ + Testosterone => H2O + NADP + 19-Hydroxytestosterone (rxn01811; gapfilling)
H2O + Trimetaphosphate <=> Triphosphate (rxn01813; conditional)
NADH + O2 + H+ + 3-Hydroxyphenylacetate => H2O + NAD + Homogentisate (rxn01821; conditional)
NAD + Lactaldehyde <=> NADH + H+ + 2-Oxopropanal (rxn01835; conditional)
NADH + O2 + H+ + Toluol => H2O + NAD + Phenylcarbinol (rxn01852; gapfilling)
H2O + H+ + N-CBZ-glycine => CO2 + Glycine + Phenylcarbinol (rxn01853; conditional)
H2O + H+ + N(alpha)-Benzyloxycarbonyl-L-leucine => CO2 + L-Leucine + Phenylcarbinol (rxn01854; conditional)
NAD + Cyclopentanol <=> NADH + H+ + Cyclopentanone (rxn01855; conditional)
H2O + NAD + (CH3)3N <=> NADH + 2 H+ + (CH3)3NO (rxn01861; conditional)
S-Adenosyl-L-methionine + Methyl sulfide <=> S-Adenosyl-homocysteine + Trimethylsulfonium (rxn01874; conditional)
NAD + Dinoprostone <=> NADH + H+ + (5Z,13E)-11alpha-Hydroxy-9,15-dioxoprost-13-enoate (rxn01880; conditional)
H2O + 2-Deoxy-D-glucose 6-phosphate => Phosphate + H+ + 2-Deoxy-D-glucose (rxn01883; conditional)
  requires: 2-deoxyglucose-6-phosphate hydrolase (EC 3.1.3.68)
H2O + N-Acylneuraminate 9-phosphate => Phosphate + H+ + N-Acylneuraminate (rxn01890; conditional)
NADP + Coprostan-3-one <=> NADPH + H+ + Cholestenone (rxn01900; conditional)
NADP + 5alpha-Cholestan-3-one <=> NADPH + H+ + Cholestenone (rxn01901; conditional)
Styrene oxide <=> alpha-Tolualdehyde (rxn01904; conditional)
H2O + Glycerol 1,2-cyclic phosphate <=> H+ + Glycerol-3-phosphate (rxn01916; gapfilling)
H+ + 2-Dehydro-D-gluconate <=> H2O + 2-Dehydro-D-glucono-1,5-lactone (rxn01922; gapfilling)
ATP + H+ + 2-Phospho-D-glycerate => ADP + DPG (rxn01926; conditional)
NADP + PGF2a <=> NADPH + H+ + Prostaglandin D2 (rxn01942; conditional)
Phosphate + N-Acetyl-D-mannosamine <=> H2O + N-Acetylmannosamine 6-phosphate (rxn01952; conditional)
NADPH + O2 + H+ + 4-Hydroxybenzyl cyanide => H2O + NADP + 4-Hydroxymandelonitrile (rxn01954; conditional)
H2O + Deoxynucleoside 3'-phosphate => Phosphate + H+ + Deoxynucleoside (rxn01988; conditional)
NAD + Cholate <=> NADH + H+ + 3alpha,12alpha-Dihydroxy-7-oxo-5beta-cholanate (rxn02012; conditional)
NADP + Cholate <=> NADPH + H+ + 3alpha,7alpha-Dihydroxy-12-oxo-5beta-cholanate (rxn02013; conditional)
Cholate <=> H2O + 3alpha,12alpha-Dihydroxy-5beta-chol-6-enoate (rxn02016; gapfilling)
NADP + Hg <=> NADPH + H+ + Hg2+ (rxn02021; conditional)
  requires: Mercuric ion reductase (EC:1.16.1.1)
H2O2 + 2 H+ + 2 I- <=> 2 H2O + I2 (rxn02022; conditional)
(R)-10-Hydroxystearate <=> H2O + Oleate (rxn02023; conditional)
H2O + H+ + Pterin <=> NH3 + Lumazine (rxn02024; conditional)
NADPH + H+ + Cortisol <=> NADP + 11beta,17alpha,21-Trihydroxypregnenolone (rxn02040; gapfilling)
ATP + D-Hexose => ADP + D-Hexose 6-phosphate (rxn02042; conditional)
S-Adenosyl-L-methionine + Pyridine <=> S-Adenosyl-homocysteine + N-Methylpyridinium (rxn02054; conditional)
S-Adenosyl-L-methionine + Bergaptol <=> S-Adenosyl-homocysteine + H+ + Bergapten (rxn02068; conditional)
NADP + 4,5alpha-Dihydrocortisone <=> NADPH + H+ + Cortisone (rxn02069; conditional)
NAD + D-Iditol <=> NADH + H+ + D-Sorbose (rxn02073; conditional)
Flavanone <=> 2'-Hydroxychalcone (rxn02075; conditional)
Sinapoyl-CoA + Glucarate => CoA + O-Sinapoylglucarate (rxn02076; conditional)
H2O + Phloretin <=> H+ + Phloretate + Phloroglucinol (rxn02077; conditional)
NADP + Scytalone <=> NADPH + H+ + 1,3,6,8-Naphthalenetetrol (rxn02079; conditional)
Scytalone <=> H2O + 1,3,8-Naphthalenertriol (rxn02080; conditional)
H2O + NADP + (+)-Medicarpin <=> NADPH + H+ + Vestitone (rxn02086; gapfilling)
H2O + Valeramide <=> NH3 + Valerate (rxn02105; conditional)
H2O + NAD + 2-Propyn-1-al <=> NADH + 2 H+ + Propynoate (rxn02106; conditional)
H2O + Aspirin <=> Acetate + H+ + SALC (rxn02108; conditional)
NAD + Borneol <=> NADH + H+ + (-)-Camphor (rxn02111; conditional)
UDP-glucose + 4-Coumarate <=> UDP + 4-O-beta-D-Glucosyl-4-hydroxycinnamate (rxn02117; conditional)
NADH + O2 + H+ + Naphthalene => NAD + trans-1,2-Dihydronaphthalene-1,2-diol (rxn02124; gapfilling)
NAD + Tartronic acid <=> NADH + H+ + Oxomalonate (rxn02126; conditional)
NADP + 7,8-Dihydrobiopterin <=> NADPH + H+ + Sepiapterin (rxn02132; conditional)
S-Adenosyl-L-methionine + Xanthotoxol <=> S-Adenosyl-homocysteine + H+ + Methoxsalen (rxn02136; conditional)
H2O + 2 NADP + dTDPglucose <=> 2 NADPH + 3 H+ + dTDP-D-glucuronate (rxn02137; gapfilling)
dTDPglucose <=> dTDP-galactose (rxn02138; conditional)
H2O + Chlorogenate <=> H+ + Quinate + Caffeate (rxn02149; conditional)
Glucarate + Chlorogenate <=> Quinate + 2-O-Caffeoylglucarate (rxn02150; conditional)
NAD + (R)-2-Hydroxystearate <=> NADH + H+ + 2-Oxostearate (rxn02163; conditional)
NAD + (S)-2-Hydroxystearate <=> NADH + H+ + 2-Oxostearate (rxn02164; conditional)
NADPH + H+ + Cinnamaldehyde <=> NADP + Styrylcarbinol (rxn02189; conditional)
H2O + 3'-Ribonucleotide => Phosphate + H+ + Ribonucleoside (rxn02195; conditional)
(2R,3S)-2,3-Dimethylmalate <=> H2O + Dimethylmaleic acid (rxn02203; gapfilling)
UTP + L-Arabinose 1-phosphate => PPi + H+ + UDP-L-arabinose (rxn02208; gapfilling)
H2O + ATP + L-2-Aminoadipate => 2 Phosphate + H+ + alpha-Aminoadipoyl-C6-AMP (rxn02225; gapfilling)
HCN + Mercaptopyruvate <=> Pyruvate + H+ + Thiocyanate (rxn02230; conditional)
NADP + beta D-Galactose <=> NADPH + H+ + 3-Keto-beta-D-galactose (rxn02233; gapfilling)
Pyrazole + O-Acetyl-L-serine <=> Acetate + H+ + beta-Pyrazol-1-ylalanine (rxn02248; conditional)
2 H+ + Hexose + Phosphoramidate <=> NH3 + alpha-D-Hexose 1-phosphate (rxn02255; conditional)
NADP + (R)-Pantolactone <=> NADPH + H+ + 2-Dehydropantolactone (rxn02259; conditional)
ADP + Phosphate + 3-Hydroxypropanoyl-CoA <=> ATP + CoA + H+ + Hydracrylic acid (rxn02260; conditional)
NAD + 2-Methylbutyryl-CoA <=> NADH + H+ + Tiglyl-CoA (rxn02267; conditional)
NAD + CoA + 3MOP <=> NADH + CO2 + 2-Methylbutyryl-CoA (rxn02269; conditional)
NAD + 3beta-Hydroxy-delta5-steroid <=> NADH + H+ + 3-Oxo-delta5-steroid (rxn02272; conditional)
H2O + Dihydroresorcinol <=> H+ + 5-Oxohexanoate (rxn02298; conditional)
NAD + 16alpha-Hydroxysteroid <=> NADH + H+ + 16-Oxosteroid (rxn02307; conditional)
NADP + 16alpha-Hydroxysteroid <=> NADPH + H+ + 16-Oxosteroid (rxn02308; conditional)
16alpha-Hydroxysteroid <=> 16beta-Hydroxysteroid (rxn02309; conditional)
S-Adenosyl-L-methionine + 11-O-Demethyl-17-O-deacetylvindoline <=> S-Adenosyl-homocysteine + H+ + Deacetylvindoline (rxn02310; conditional)
Urea + 2-Oxo-5-aminovalerate <=> H2O + 2-Oxo-5-guanidinopentanoate (rxn02327; gapfilling)
H2O + 3',5'-Cyclic nucleotide <=> Nucleoside 5'-phosphate (rxn02334; conditional)
NADPH + O2 + H+ + 2-Hydroxycyclohexan-1-one => H2O + NADP + 6-Hydroxyhexan-6-olide (rxn02349; conditional)
ATP + DPG => ADP + Phosphate + H+ + cDPG (rxn02362; conditional)
  requires: Cyclic 2,3-diphosphoglycerate-synthetase
Provitamin D3 <=> Vitamin D3 (rxn02372; gapfilling)
NADP + Vermelone <=> NADPH + H+ + 1,3,8-Naphthalenertriol (rxn02381; conditional)
NAD + 17alpha,20alpha-Dihydroxypregn-4-en-3-one <=> NADH + H+ + 17alpha-Hydroxyprogesterone (rxn02383; gapfilling)
NADP + 17alpha-Hydroxypregnenolone <=> NADPH + H+ + 17alpha-Hydroxyprogesterone (rxn02386; gapfilling)
H2O + sn-glycero-3-Phospho-1-inositol <=> H+ + Glycerol + Inositol 1-phosphate (rxn02389; conditional)
H2O + D-myo-Inositol 1,2-cyclic phosphate <=> H+ + Inositol 1-phosphate (rxn02390; conditional)
3-Lysolecithin <=> 2-Lysolecithin (rxn02391; conditional)
NADPH + O2 + H+ + N,N-Dimethylaniline => H2O + NADP + N,N-Dimethylaniline N-oxide (rxn02398; conditional)
NADP + 1-Palmitoylglycerol 3-phosphate <=> NADPH + Palmitoylglycerone phosphate (rxn02410; conditional)
Octopamine => NH3 + 4-Hydroxyphenylacetaldehyde (rxn02411; conditional)
  requires: octopamine dehydratase (EC 4.2.1.87)
1-(4-Hydroxyphenyl)-2-(methylamino)ethanol <=> Methanamine + 4-Hydroxyphenylacetaldehyde (rxn02412; conditional)
CTP + N-Methylethanolamine phosphate => PPi + CDP-N-methylethanolamine (rxn02421; conditional)
H2O + L-methylmalonyl-CoA => CoA + H+ + Methylmalonate (rxn02425; conditional)
ATP + Dihydrostreptomycin 6-phosphate => ADP + Dihydrostreptomycin 3'alpha,6-bisphosphate (rxn02436; conditional)
NADPH + O2 + 17alpha-Hydroxypregnenolone => H2O + NADP + Acetate + DHA (rxn02443; conditional)
H2O + N4-(Acetyl-beta-D-glucosaminyl)asparagine <=> L-Aspartate + H+ + N-Acetyl-beta-D-glucosaminylamine (rxn02452; conditional)
H2O + 2',3'-Cyclic nucleotide <=> Nucleoside 2'-phosphate (rxn02453; conditional)
H2O + 2',3'-Cyclic nucleotide <=> Nucleoside 3'-phosphate (rxn02454; conditional)
NAD + 3-(3,5-Diiodo-4-hydroxyphenyl)lactate <=> NADH + H+ + 3,5-Diiodo-4-hydroxyphenylpyruvate (rxn02459; conditional)
H2O + 1,8-Diazacyclotetradecane-2,9-dione <=> N-(6-Aminohexanoyl)-6-aminohexanoate (rxn02468; conditional)
NADP + 2,6-Dioxo-6-phenylhexanoate <=> NADPH + H+ + 2,6-Dioxo-6-phenylhexa-3-enoate (rxn02479; conditional)
O2 + 1-Hydroxy-2-naphthoate => H+ + trans-2'-Carboxybenzalpyruvate (rxn02482; conditional)
NAD + 1-Acyl-2-oleoyl-sn-glycero-3-phosphocholine <=> NADH + H+ + 1-Acyl-2-linoleoyl-sn-glycero-3-phosphocholine (rxn02486; conditional)
NADH + O2 + H+ + 1-Acyl-2-oleoyl-sn-glycero-3-phosphocholine => H2O + NAD + 1-Acyl-2-[(S)-12-hydroxyoleoyl]-sn-glycero-3-phosphocholine (rxn02487; conditional)
H2O + D-Galactosyl-D-galactosyl-D-glucosyl-N-acylsphingosine <=> Galactose + LacCer (rxn02492; gapfilling)
NADP + 3alpha,7alpha,12beta-Trihydroxy-5beta-cholanate <=> NADPH + H+ + 3alpha,7alpha-Dihydroxy-12-oxo-5beta-cholanate (rxn02498; conditional)
NAD + Sequoyitol <=> NADH + H+ + D-5-O-Methyl-2,3,5/4,6-pentahydroxycyclohexanone (rxn02500; conditional)
NADP + D-Pinitol <=> NADPH + H+ + D-5-O-Methyl-2,3,5/4,6-pentahydroxycyclohexanone (rxn02501; conditional)
NAD + 5beta-Cholestane-3alpha,7alpha,12alpha,26-tetrol <=> NADH + H+ + 3alpha,7alpha,12alpha-Trihydroxy-5beta-cholestan-26-al (rxn02506; conditional)
H2O + 4-Deoxy-beta-D-gluc-4-enuronosyl-(1,3)-N-acetyl-D-galactosamine 4-sulfate <=> Sulfate + H+ + 4-Deoxy-beta-D-gluc-4-enuronosyl-(1,3)-N-acetyl-D-galactosamine (rxn02511; conditional)
H2O + 4-Deoxy-beta-D-gluc-4-enuronosyl-(1,3)-N-acetyl-D-galactosamine 6-sulfate <=> Sulfate + H+ + 4-Deoxy-beta-D-gluc-4-enuronosyl-(1,3)-N-acetyl-D-galactosamine (rxn02512; conditional)
NADP + PGI2 <=> NADPH + H+ + (5Z,13E)-6,9alpha-Epoxy-11alpha-hydroxy-15-oxoprosta-5,13-dienoate (rxn02513; conditional)
H2O + DMAPP => PPi + H+ + Prenol (rxn02524; conditional)
UDP-glucose + CH3-N(O)=N-CH2OH <=> UDP + Cycasin (rxn02530; conditional)
UDP-glucose + Daphnetin <=> UDP + Daphnin (rxn02531; conditional)
UDP-glucose + Saligenin <=> UDP + Salicin (rxn02538; conditional)
H+ + Tropine + Tropate <=> H2O + Daturine (rxn02543; gapfilling)
NADP + 2-Propen-1-ol <=> NADPH + H+ + Propenal (rxn02549; conditional)
UDP-glucose + Alizarin <=> UDP + 1-Hydroxy-2-(beta-D-glucosyloxy)-9,10-anthraquinone (rxn02550; conditional)
H2O + N-Feruloylglycine <=> Glycine + Ferulate (rxn02555; conditional)
NAD + Indan-1-ol <=> NADH + H+ + Indanone (rxn02558; conditional)
NADP + Indan-1-ol <=> NADPH + H+ + Indanone (rxn02559; conditional)
NADP + L-Xylose <=> NADPH + H+ + L-Xylono-1,4-lactone (rxn02560; conditional)
2 H2O + Ricinine <=> NH3 + 3-Carboxy-4-methoxy-N-methyl-2-pyridone (rxn02567; conditional)
3 H2O + 4 NADP + Selenide <=> 4 NADPH + 2 H+ + Selenite (rxn02570; gapfilling)
ATP + Viomycin => ADP + H+ + O-Phosphoviomycin (rxn02576; conditional)
H2O + Cetraxate benzyl ester <=> H+ + Phenylcarbinol + Cetraxate (rxn02579; conditional)
H2O + Galactosylglycerol <=> Glycerol + Galactose (rxn02581; conditional)
H2O + N-Methylhexanamide <=> Methanamine + Hexanoate (rxn02584; conditional)
Kievitone hydrate <=> H2O + Kievitone (rxn02586; conditional)
  requires: kievitone hydratase (EC 4.2.1.95)
2 H2O + Evodin <=> 2 H+ + Limonoate (rxn02588; gapfilling)
ATP + CoA + Phytanate => PPi + AMP + Phytanoyl-CoA (rxn02594; conditional)
S-Adenosyl-L-methionine + O-Demethylpuromycin <=> S-Adenosyl-homocysteine + H+ + Puromycin (rxn02595; conditional)
NADH + O2 + Taxifolin => H2O + NAD + 2,3-Dihydrogossypetin (rxn02599; conditional)
NADPH + O2 + Taxifolin => H2O + NADP + 2,3-Dihydrogossypetin (rxn02600; conditional)
Mandelonitrile + Vicianose <=> H2O + (R)-Vicianin (rxn02604; conditional)
NADP + Coformycin <=> NADPH + H+ + 8-Oxocoformycin (rxn02606; conditional)
D-Fuconate <=> H2O + 2-Dehydro-3-deoxy-D-fuconate (rxn02608; conditional)
5alpha-Ergosta-7,22-diene-3beta,5-diol <=> H2O + Ergosterol (rxn02612; conditional)
Ergosterol <=> Vitamin D2 (rxn02613; gapfilling)
UDP-glucose + Gibberellin <=> UDP + Gibberellin 2-O-beta-D-glucoside (rxn02614; conditional)
H2O + 2,1' dianhydride <=> Inulobiose (rxn02615; conditional)
NADPH + O2 + H+ + Albendazole => H2O + NADP + Albendazole S-oxide (rxn02635; conditional)
NADP + Chlordecone alcohol <=> NADPH + H+ + Kepone (rxn02637; conditional)
(24R,28R)-Fucosterol epoxide <=> Acetaldehyde + Desmosterol (rxn02643; conditional)
H+ + Octadecanal <=> CO + Heptadecane (rxn02647; conditional)
2 HCN + Homocystine <=> H+ + Homocysteine + Thiocyanate + 2-Amino-4-cyanobutanoic acid (rxn02648; gapfilling)
S-Adenosyl-L-methionine + Isoorientin <=> S-Adenosyl-homocysteine + H+ + Isoscoparin (rxn02649; conditional)
H2O + NAD + (2S)-2-{[1-(R)-Carboxyethyl]amino}pentanoate <=> NADH + Pyruvate + H+ + L-Norvaline (rxn02650; conditional)
CoA + H+ + (2S,3S)-2-Hydroxytridecane-1,2,3-tricarboxylate <=> H2O + Oxaloacetate + Lauroyl-CoA (rxn02652; conditional)
O2 + 2 H+ + Rifamycin B => H2O2 + Rifamycin O (rxn02653; conditional)
H2O + Stipitatonate => CO2 + H+ + Stipitatate (rxn02656; conditional)
NAD + (+)-cis-Sabinol <=> NADH + H+ + (+)-Sabinone (rxn02659; conditional)
S-Adenosyl-L-methionine + 2-Iodophenol <=> S-Adenosyl-homocysteine + H+ + 2-Iodophenol methyl ether (rxn02660; conditional)
H+ + 3-Oxododecanoate => CO2 + 2-Undecanone (rxn02661; conditional)
NADP + 7beta-Hydroxysteroid <=> NADPH + H+ + 7-Oxosteroid (rxn02665; conditional)
NADH + H+ + Asparagusate <=> NAD + 3-Mercapto-2-mercaptomethylpropanoate (rxn02668; conditional)
NAD + 23,24-Dihydrocucurbitacin <=> NADH + H+ + Cucurbitacin (rxn02670; conditional)
NADP + 23,24-Dihydrocucurbitacin <=> NADPH + H+ + Cucurbitacin (rxn02671; conditional)
Cycloartenol <=> Zymosterol + Propene (rxn02672; gapfilling)
ATP + D-Hamamelose => ADP + D-Hamamelose 2(1)-phosphate (rxn02673; conditional)
ATP + Hygromycin B => ADP + 7''-O-Phosphohygromycin (rxn02674; conditional)
ATP + Romicil => ADP + H+ + Oleandomycin 2'-O-phosphate (rxn02682; conditional)
H2O + Nonane-4,6-dione <=> H+ + Butyrate + 2-Pentanone (rxn02683; conditional)
Isopiperitenone <=> Piperitenone (rxn02684; conditional)
NAD + 5,12-Dihydroxanthommatin <=> NADH + H+ + Xanthommatin (rxn02686; conditional)
NAD + (R)-Mandelate <=> NADH + H+ + Benzoylformate (rxn02687; conditional)
NAD + (S)-Mandelate <=> NADH + H+ + Benzoylformate (rxn02689; gapfilling)
2 DMAPP + Aspulvinone E => 2 PPi + 2 H+ + Aspulvinone H (rxn02693; conditional)
H2O + H+ + Blasticidin S <=> NH3 + Deaminohydroxyblasticidin S (rxn02694; conditional)
H2O + Diketopiperazine <=> Glycylglycine (rxn02700; conditional)
NADPH + O2 + H+ + Indolelactate => H2O + NADP + 6-Hydroxyindolelactate (rxn02701; gapfilling)
ATP + Volemulose => ADP + Sedoheptulose 1-phosphate (rxn02703; conditional)
NADP + (2S)-Flavan-4-ol <=> NADPH + H+ + (2S)-Flavanone (rxn02709; conditional)
CoA + H+ + (3S,4S)-3-Hydroxytetradecane-1,3,4-tricarboxylate <=> H2O + 2-Oxoglutarate + Lauroyl-CoA (rxn02721; conditional)
NAD + Leukotriene B4 <=> NADH + H+ + 12-Keto-LTB4 (rxn02724; gapfilling)
NADP + Leukotriene B4 <=> NADPH + H+ + 12-Keto-LTB4 (rxn02725; gapfilling)
H2O + Leukotriene C4 <=> L-Glutamate + LTD4 (rxn02727; conditional)
NADPH + H+ + UDP-4-oxo-6-deoxy-D-glucose <=> NADP + UDP-L-rhamnose (rxn02735; gapfilling)
NAD + 1,2-Dihydrosantonin <=> NADH + H+ + alpha-Santonin (rxn02738; conditional)
NADP + 1,2-Dihydrosantonin <=> NADPH + H+ + alpha-Santonin (rxn02739; conditional)
H2O + 1-Methyladenosine <=> D-Ribose + 1-Methyladenine (rxn02741; conditional)
NAD + 10-Hydroxydecanoate <=> NADH + H+ + 10-Oxodecanoate (rxn02742; conditional)
H+ + 3MOP => CO2 + 2-Methylbutanal (rxn02748; conditional)
NADP + 3-Nitropropanoate <=> NADPH + H+ + 3-Nitroacrylate (rxn02753; conditional)
H2O + Glycyrrhizin <=> Enoxolone + 1,2-beta-D-Glucuronosyl-D-glucuronate (rxn02755; conditional)
NADP + 3-Methyloxindole <=> NADPH + H+ + 3-Methyleneoxindole (rxn02763; conditional)
S-Adenosyl-L-methionine + 6-Hydroxymellein <=> S-Adenosyl-homocysteine + H+ + 6-Methoxymellein (rxn02765; conditional)
H2O + Xanthurenate <=> 4-(2-Amino-3-hydroxyphenyl)-2,4-dioxobutanoate (rxn02780; gapfilling)
NAD + 2-Butyne-1,4-diol <=> NADH + H+ + 4-Hydroxy-2-butynal (rxn02785; conditional)
Sinapoyl-CoA + Tartronic acid => CoA + Sinapoyltartronate (rxn02787; conditional)
H2O + 3-(ADP)-2-phosphoglycerate => Phosphate + H+ + 3-(ADP)-glycerate (rxn02790; conditional)
ATP + H+ + Isobutyrate => ADP + 2-Methylpropionyl phosphate (rxn02812; conditional)
CO2 + 4-Guanidinobutanal <=> H+ + 2-Oxoarginine (rxn02817; gapfilling)
Benzyl thiocyanate <=> Benzyl isothiocyanate (rxn02818; conditional)
H2O + Digalactosylceramide <=> Galactose + Cerebroside (rxn02822; gapfilling)
S-Adenosyl-L-methionine + Phenylethanolamine <=> S-Adenosyl-homocysteine + H+ + N-Methylphenylethanolamine (rxn02833; conditional)
H2O + NAD + 2-Acetamidofluorene <=> NADH + H+ + N-Hydroxy-2-acetamidofluorene (rxn02839; conditional)
H2O + NADP + 2-Acetamidofluorene <=> NADPH + H+ + N-Hydroxy-2-acetamidofluorene (rxn02840; conditional)
NAD + 2-Deoxy-D-gluconate <=> NADH + H+ + 3-Dehydro-2-deoxy-D-gluconate (rxn02842; conditional)
  requires: 2-deoxy-D-gluconate 3-dehydrogenase (EC 1.1.1.125)
Malonyl-CoA + 3,4-Dichloroaniline => CoA + N-(3,4-Dichlorophenyl)-malonamate (rxn02843; conditional)
H2O + 4-Acetamidobutanoyl-CoA <=> Acetate + 4-Aminobutanoyl-CoA (rxn02847; conditional)
2 NADP + (+/-)-trans-Acenaphthene-1,2-diol <=> 2 NADPH + 2 H+ + Acenaphthoquinone (rxn02850; conditional)
O-Acetyl-L-serine + 3,4-Dihydroxypyridine <=> Acetate + 2 H+ + 3-(3,4-Dihydroxypyridin-1-yl)-L-alanine (rxn02862; conditional)
NADP + 3alpha-Hydroxyglycyrrhetinate <=> NADPH + H+ + 3-Oxoglycyrrhetinate (rxn02868; conditional)
(3Z)-Dodecenoyl-CoA <=> H+ + (2E)-Dodecenoyl-CoA (rxn02869; conditional)
H2O + Penicillin G <=> PACT + 6-Aminopenicillanate (rxn02871; conditional)
NADP + Ethyl (R)-3-hydroxyhexanoate <=> NADPH + H+ + Ethyl butyrylacetate (rxn02872; conditional)